# Dicloxacillin sodium
KEGG compound C13756
Also called: Dicloxacillin sodium monohydrate

Properties
Formula: C19H16Cl2N3O5S. Na. H2O
Exact mass: 509.0191
Mol weight: 510.32

Comment
Same as: D02137

Cross-references
CAS: 13412-64-1
PubChem: 854010
ChEBI: 34691 52019
J-GLOBAL: J1.592.002E
